UDP-alpha-D-glucuronate biosynthesis in Streptococcus pneumoniae

Class: Nucleotide-sugar biosynthesis

Sub-pathway: UDP-alpha-D-glucuronate from UDP-alpha-D-glucose
Step 1 of 1: UDP-glucose 6-dehydrogenase, gene cap3A, UniProt Q57346, EC 1.1.1.22
  UDP-alpha-D-glucose + 2 NAD(+) + H2O = UDP-alpha-D-glucuronate + 2 NADH + 3 H(+) [RHEA:23596]
  Function: Catalyzes the formation of UDP-glucuronic acid which is required for capsular hyaluronic acid synthesis. Directly responsible for the transformation of some unencapsulated serotype-3 SP mutants to the encapsulated phenotype.
